Class: transporter

Ligands:
1. Approved drug: entacapone (inhibitor, inhibition; pIC50 6.2; human; PMID 35278701)
2. Approved drug: nitrofurantoin (inhibitor, inhibition; pIC50 5.5; human; PMID 35278701)
3. α-Cyano-5-phenyl-2,4-pentadienic acid (inhibitor, inhibition; pIC50 6.7; rat; PMID 1156402)
4. α-cyano-4-hydroxycinnamate (inhibitor, inhibition; pIC50 5.8; rat; PMID 1156402)
5. α-cyanocinnamate (inhibitor, inhibition; pIC50 6.7; rat; PMID 1156402)
6. UK-5099 (inhibitor, inhibition; pIC50 7.3; human; PMID 35278701)
7. UK-5099 (inhibitor, inhibition; pIC50 7.3; rat; PMID 1156402)
8. lonidamine (inhibitor, inhibition; pIC50 5.3; human; PMID 35278701)
9. lonidamine (inhibitor, inhibition; pIC50 5.6; rat; PMID 26831515)
10. mitoglitazone (inhibitor, inhibition; pIC50 5.9; mouse; PMID 23513224)
11. zaprinast (inhibitor, inhibition; pIC50 6.5; human; PMID 35278701)

Target: mitochondrial pyruvate carrier 2
Family: SLC54 Mitochondrial pyruvate carriers
Genes: human MPC2; mouse Mpc2; rat Mpc2